Organism: Homo sapiens
EC: 2.4.99.-

Reactions catalysed:
Cytidine monophosphate N-acetylneuraminic acid + GM1b => Cytidine monophosphate + GD1α

Function:
Involved in the biosynthesis of ganglioside GD1a from GM1b. It exhibits higher activity with glycolipids than with glycoproteins (By similarity).

Enzyme or complex: Alpha-N-acetylgalactosaminide alpha-2,6-sialyltransferase 5 (ST6GALNAC5, UniProt Q9BVH7)